Organism: Mycolicibacterium paratuberculosis (strain ATCC BAA-968 / K-10) (Mycobacterium paratuberculosis)

Sub-pathway: (S)-tetrahydrodipicolinate from L-aspartate
Step 3 of 4: 4-hydroxy-tetrahydrodipicolinate synthase, gene dapA (MAP_2864c), UniProt Q73VZ7, EC 4.3.3.7
  L-aspartate 4-semialdehyde + pyruvate = (2S,4S)-4-hydroxy-2,3,4,5-tetrahydrodipicolinate + H2O + H(+) [RHEA:34171]
  Location: Cytoplasm
  Evidence for the pathway: by sequence model
Step 4 of 4: 4-hydroxy-tetrahydrodipicolinate reductase, gene dapB (MAP_2878c), UniProt Q73VY3, EC 1.17.1.8
  (S)-2,3,4,5-tetrahydrodipicolinate + NAD(+) + H2O = (2S,4S)-4-hydroxy-2,3,4,5-tetrahydrodipicolinate + NADH + H(+) [RHEA:35323]
  (S)-2,3,4,5-tetrahydrodipicolinate + NADP(+) + H2O = (2S,4S)-4-hydroxy-2,3,4,5-tetrahydrodipicolinate + NADPH + H(+) [RHEA:35331]
  Location: Cytoplasm
  Function: Catalyzes the conversion of 4-hydroxy-tetrahydrodipicolinate (HTPA) to tetrahydrodipicolinate.
  Evidence for the pathway: by sequence model

Sub-pathway: DL-2,6-diaminopimelate from LL-2,6-diaminopimelate
Step 1 of 1: Diaminopimelate epimerase, gene dapF (MAP_2840c), UniProt Q73W21, EC 5.1.1.7
  (2S,6S)-2,6-diaminopimelate = meso-2,6-diaminopimelate [RHEA:15393]
  Location: Cytoplasm
  Function: Catalyzes the stereoinversion of LL-2,6-diaminopimelate (L,L-DAP) to meso-diaminopimelate (meso-DAP), a precursor of L-lysine and an essential component of the bacterial peptidoglycan.
  Evidence for the pathway: by sequence model

Pathway: L-lysine biosynthesis via DAP pathway (amino-acid biosynthesis) in Mycolicibacterium paratuberculosis (strain ATCC BAA-968 / K-10) (Mycobacterium paratuberculosis).
